Organisms with evidence: Lathyrus oleraceus, Pseudomonas aeruginosa, Avena sativa, Brassica juncea, Escherichia coli str. K-12 substr. MG1655, Solanum lycopersicum, Campylobacter jejuni subsp. jejuni 81116, Homo sapiens, Bacillus subtilis, Thermococcus kodakarensis KOD1
Source: MetaCyc

Steps:
1. L-arginine + H+ => agmatine + CO2 (EC 4.1.1.19)
   enzyme: arginine decarboxylase [Pisum sativum], encoded by ADC (Q43075)
   enzyme: arginine decarboxylase [Pseudomonas aeruginosa], encoded by speA (PA4839)
   enzyme: arginine decarboxylase [Avena sativa], encoded by SPE1 (P22220)
   enzyme: arginine decarboxylase [Brassica juncea], encoded by MADC3 (Q9M617), MADC2 (Q9M618)
   enzyme: arginine decarboxylase, gene not recorded; cofactors: pyridoxal 5'-phosphate
   enzyme: arginine decarboxylase, degradative [Escherichia coli], encoded by adiA (b4117); cofactors: pyridoxal 5'-phosphate; inhibited by spermidine (competitive), a guanido compound (competitive), L-ornithine (competitive), L-lysine (competitive), a ureido compound (competitive); located in cytosol
   enzyme: arginine decarboxylase [Solanum lycopersicum], encoded by ADC (P49726)
   enzyme: pyruvoyl-dependent arginine decarboxylase, gene not recorded (protein arginine decarboxylase proenzyme cleavage product α subunit + arginine decarboxylase proenzyme cleavage product β subunit)
   enzyme: arginine decarboxylase, biosynthetic [Escherichia coli], encoded by speA (b2938); cofactors: pyridoxal 5'-phosphate, Mg2+; inhibited by α-difluoromethylarginine, (E)-α-monofluoromethyldehydroarginine, spermidine, α-monofluoromethylarginine, α-ethynylagmatine, α-monofluoromethylagmatine, α-allenylagmatine, putrescine (competitive); located in periplasm (sensu Gram-negative Bacteria)
   enzyme: arginine decarboxylase [Campylobacter jejuni], encoded by speA (A5KI48); cofactors: pyridoxal 5'-phosphate
   enzyme: arginine decarboxylase [Homo sapiens], encoded by ADC (Q96A70)
   enzyme: arginine decarboxylase [Bacillus subtilis], encoded by speA; located in cytosol
   enzyme: arginine decarboxylase [Thermococcus kodakarensis], encoded by pdaD
2. H2O + agmatine => urea + putrescine (EC 3.5.3.11)
   enzyme: agmatinase [Bacillus subtilis], encoded by speB (BSU37490); cofactors: Mn2+
   enzyme: agmatinase [Homo sapiens], encoded by AGMAT (Q9BSE5); located in mitochondrion
   enzyme: agmatinase [Escherichia coli], encoded by speB (b2937); cofactors: Mn2+; inhibited by EDTA, EGTA, L-arginine (competitive), L-ornithine (noncompetitive); located in cytosol

Genes (9): ADC, speA, SPE1, MADC3, adiA, MADC2, pdaD, speB, AGMAT

The pathway described above is: L-arginine degradation III (arginine decarboxylase/agmatinase pathway)

Identifier: PWY0-823
Pathway class: L-arginine Degradation
Part of: superpathway of L-arginine, putrescine, and 4-aminobutanoate degradation; superpathway of putrescine biosynthesis
Linked pathways: putrescine -> putrescine degradation I
Expected taxonomic range: Bacteria
